Organism: Bos taurus
Type: enzyme
General function: Involved in actin binding

## Associated metabolites
Zinc

Protein: ABLIM3 protein (gene ABLIM3, UniProt A5PKK3, BMDBP02407)